A KEGG ortholog group

## Functional classification
  KEGG Orthology (KO) > Brite Hierarchies > Protein families: genetic information processing > Translation factors
  Translation factors > Prokaryotic type > Elongation factors

Name of this ortholog: elongation factor P
KEGG ortholog K02356
Symbol: efp

## Genes in model organisms
  Arabidopsis thaliana (thale cress): AT3G08740
  Escherichia coli K-12 MG1655: yeiP, efp
  Bacillus subtilis subsp. subtilis 168: efp
  Oryza sativa japonica (Japanese rice): 4349608, 4351322
  Mycobacterium tuberculosis H37Rv: efp
  Pseudomonas aeruginosa PAO1: efp
  Synechocystis sp. PCC 6803: efp

## Cross-references
  COG: COG0231
  GO: 0003746

## References
  Aoki H et al. Interactions of elongation factor EF-P with the Escherichia coli ribosome. FEBS J 275:671-81 (2008) PMID:18201202
